A KEGG ortholog group

[Functional classification]
- KEGG Orthology (KO) > Brite Hierarchies > Protein families: genetic information processing > Mitochondrial biogenesis
- Mitochondrial biogenesis > Mitochondrial quality control factors > Mitochondrial dynamics > Fission and Fusion factors

The ortholog described above: mitochondrial fusion and transport protein UGO1
KEGG ortholog K17967
Symbol: UGO1

[Genes in model organisms]
- Saccharomyces cerevisiae (budding yeast): UGO1
- Schizosaccharomyces pombe (fission yeast): ugo1

[Cross-references]
- TC: 1.N.6.1.1

[References]
- Anton F et al. Ugo1 and Mdm30 act sequentially during Fzo1-mediated mitochondrial outer membrane fusion. J Cell Sci 124:1126-35 (2011) doi:10.1242/jcs.073080
- Sesaki H and Jensen RE. Ugo1p links the Fzo1p and Mgm1p GTPases for mitochondrial fusion. J Biol Chem 279:28298-303 (2004) doi:10.1074/jbc.M401363200
